Organism: Alcanivorax borkumensis (strain ATCC 700651 / DSM 11573 / NCIMB 13689 / SK2)

Sub-pathway: protein N(6)-(lipoyl)lysine from octanoyl-[acyl-carrier-protein]
Step 1 of 2: Octanoyltransferase, gene lipB (ABO_1963), UniProt Q0VN37, EC 2.3.1.181
  octanoyl-[ACP] + L-lysyl-[protein] = N(6)-octanoyl-L-lysyl-[protein] + holo-[ACP] + H(+) [RHEA:17665]
  Location: Cytoplasm
  Evidence for the pathway: by sequence model
Step 2 of 2: Lipoyl synthase, gene lipA (ABO_1964), UniProt Q0VN36, EC 2.8.1.8
  [[Fe-S] cluster scaffold protein carrying a second [4Fe-4S](2+) cluster] + N(6)-octanoyl-L-lysyl-[protein] + 2 oxidized [2Fe-2S]-[ferredoxin] + 2 S-adenosyl-L-methionine + 4 H(+) = [[Fe-S] cluster scaffold protein] + N(6)-[(R)-dihydrolipoyl]-L-lysyl-[protein] + 4 Fe(3+) + 2 hydrogen sulfide + 2 5'-deoxyadenosine + 2 L-methionine + 2 reduced [2Fe-2S]-[ferredoxin] [RHEA:16585]
  Cofactors: [4Fe-4S] cluster
  Location: Cytoplasm
  Evidence for the pathway: by sequence model

Pathway: protein lipoylation via endogenous pathway (protein modification) in Alcanivorax borkumensis (strain ATCC 700651 / DSM 11573 / NCIMB 13689 / SK2).
